Text mining of the figure suggests these Homo sapiens genes: SRC, IRS1, GRB2, PTEN, PI3, TSC2, TSC1

Caption: The model of insulin signalling pathway. The model of Insulin Signaling Pathway obtained by integrating the PI3K-AKT pathway, the mTOR pathway and the RAS-MAPK pathway, depicted using the Systems Biology Graphical Notation. Coloured nodes resemble the clustering results obtained on simulated profiles (see Fig. ). Coloured lines represent important feedback mechanisms; namely: the red line represents the P70S6K-IRS1 negative feedback loop, the blue line the ERK1/2-GRB2/SOS negative feedback loop
Paper: A rule-based model of insulin signalling pathway. Barbara Di Camillo, et al. BMC Syst Biol. 2016;10:38. PMC4888568, Fig. 1
Pathway figure: Model of insulin signalling pathway
